# Nisoxetine (USAN/INN)
KEGG drug D05173

Properties
- Formula: C17H21NO2
- Exact mass: 271.1572
- Mol weight: 271.35

Efficacy
- Antidepressant, Selective noradrenaline reuptake inhibitor (NRI)

Targets
- SLC6A2 (NAT1)

Pathways of the targets
- Synaptic vesicle cycle (hsa04721)

Class
- Neuropsychiatric agent
- DG03085  Selective norepinephrine reuptake inhibitor (NRI)

Classification
- Drug groups > Neuropsychiatric agent > DG03085  Selective norepinephrine reuptake inhibitor (NRI)
- Target-based classification of drugs > Transporters > Solute carrier family > SLC6 > SLC6A2 (NAT1)

Comment
- Fluoxetine derivative

Cross-references
- CAS: 53179-07-0
- PubChem: 47206897
- LigandBox: D05173
- NIKKAJI: J244.388K
